Regulation of pexophagy enabled by pex13 Drer
GO-CAM causal activity model. Organism: Danio rerio.

Activities:
1. activity of pex13 [PMID 36541703]
   is causally upstream of or within pexophagy [PMID 36541703]

Gene products: pex13